1,2-benzenediol, 3-propyl- (cpd26517) in ModelSEED biochemistry

formula C9H12O2, charge 0, mass 152.0; SMILES CCCc1cccc(O)c1O; InChIKey GOZVFLWHGAXTPA-UHFFFAOYSA-N

Synonyms: 3-propylbenzene-1,2-diol; 3-propylcatechol

MetaCyc CPD0-2477

Formed in:
- NADH + O2 + H+ + 1-(2-hydroxyphenyl)propane => H2O + NAD + 1,2-benzenediol, 3-propyl- (rxn23424, EC 1.14.13.-)
Consumed in:
- O2 + 1,2-benzenediol, 3-propyl- => H+ + (2Z,4Z)-2-hydroxy-6-oxonona-2,4-dienoic acid (rxn23426, EC 1.13.11.-)